Curated chemical-gene interactions, Comparative Toxicogenomics Database
Organism: Rattus norvegicus

Interactions in context:
- the compound inhibits the reaction [Dextran Sulfate results in increased expression of and results in increased phosphorylation of AKT1 protein] (PMID 36806191)
- the compound inhibits the reaction [Dextran Sulfate results in increased expression of CXCL8 protein] (PMID 36806191)
- the compound inhibits the reaction [Dextran Sulfate results in increased expression of IL1B protein] (PMID 36806191)
- the compound inhibits the reaction [Dextran Sulfate results in increased expression of IL6 protein] (PMID 36806191)
- the compound inhibits the reaction [Dextran Sulfate results in increased phosphorylation of MAPK1 protein] (PMID 36806191)
- the compound inhibits the reaction [Dextran Sulfate results in increased phosphorylation of MAPK3 protein] (PMID 36806191)
- the compound inhibits the reaction [Dextran Sulfate results in increased phosphorylation of NFKBIA protein] (PMID 36806191)
- the compound inhibits the reaction [Dextran Sulfate results in increased expression of and results in increased phosphorylation of RELA protein] (PMID 36806191)
- the compound inhibits the reaction [Dextran Sulfate results in increased expression of TNF protein] (PMID 36806191)

Effects on cell and tissue processes:
- the compound inhibits the reaction [Dextran Sulfate results in increased leukocyte migration involved in inflammatory response], in Colon (PMID 36806191)

Compound: banxia xiexin decoction (MeSH C000630584)
